Salmonella enterica serotype O:6,7 O antigen biosynthesis

Organisms with evidence: Bacillus subtilis subsp. subtilis str. 168, Escherichia coli str. K-12 substr. MG1655, Staphylococcus aureus, Bacillus spizizenii str. W23, Escherichia coli
Source: MetaCyc
The source copy stores no step order; order and directions below are inferred from shared metabolites.

Identifier: PWY-8208
Synonyms: Salmonella enterica group C1 antigen biosynthesis
Pathway class: O-Antigen Biosynthesis
Expected taxonomic range: Bacteria
Key reactions: GDP-mannose:alpha-D-Man-(1,2)-alpha-D-Man-(1,2)-beta-D-Man-(1,3)-GlcNAc-PP-undecaprenol beta-(1,2)-mannosyltransferase

Steps:
1. UDP-N-acetyl-α-D-glucosamine + di-trans,octa-cis-undecaprenyl phosphate => N-acetyl-α-D-glucosaminyldiphospho-ditrans,octacis-undecaprenol + UMP (EC 2.7.8.33; GLCNACPTRANS-RXN)
   enzyme: UDP-N-acetylglucosamine—undecaprenyl-phosphate N-acetylglucosaminephosphotransferase [Bacillus subtilis], encoded by tagO (BSU35530); inhibited by a tunicamycin; located in plasma membrane (sensu Gram-positive Bacteria)
   enzyme: UDP-N-acetylglucosamine—undecaprenyl-phosphate N-acetylglucosaminephosphotransferase [Escherichia coli], encoded by rfe (b3784); cofactors: Mg2+; activated by CHAPS; inhibited by a tunicamycin; located in inner membrane (sensu Gram-negative Bacteria), cell wall (sensu Gram-negative Bacteria)
   enzyme: UDP-N-acetylglucosamine—undecaprenyl-phosphate N-acetylglucosaminephosphotransferase [Staphylococcus aureus], encoded by tarO (X5EH87); inhibited by a tunicamycin
   enzyme: undecaprenyl-phosphate N-acetylglucosaminyl 1-phosphate transferase [Bacillus subtilis], encoded by tarO (Q3V4K4); inhibited by a tunicamycin
   enzyme: UDP-N-acetylglucosamine—undecaprenyl-phosphate N-acetylglucosaminephosphotransferase, gene not recorded
   enzyme: UDP-N-acetylglucosamine-undecaprenyl-phosphate N-acetylglucosaminephosphotransferase [Escherichia coli], encoded by wecA
2. GDP-α-D-mannose + N-acetyl-α-D-glucosaminyldiphospho-ditrans,octacis-undecaprenol => beta-D-Man-(1->3)-GlcNAc-PP-Und + GDP + H+ (EC 2.4.1.-; RXN-21868)
   enzyme: GDP-mannose: GlcNAc-undecaprenol beta-(1,3)-mannosyltransferase, gene not recorded
3. GDP-α-D-mannose + beta-D-Man-(1->3)-GlcNAc-PP-Und => GDP + alpha-D-Man-(1->2)-beta-D-Man-(1->3)-GlcNAc-PP-undecaprenol + H+ (EC 2.4.1.-; RXN-21867)
   enzyme: GDP-mannose:beta-D-Man-(1,3)-GlcNAc-PP-undecaprenol alpha-(1,2)-mannosyltransferase, gene not recorded
4. GDP-α-D-mannose + alpha-D-Man-(1->2)-beta-D-Man-(1->3)-GlcNAc-PP-undecaprenol => GDP + alpha-D-Man-(1->2)-alpha-D-Man-(1->2)-beta-D-Man-(1->3)-GlcNAc-PP-undecaprenol + H+ (EC 2.4.1.-; RXN-21866)
   enzyme: GDP-mannose:alpha-D-Man-(1,2)-beta-D-Man-(1,3)-GlcNAc-PP-undecaprenol alpha-(1,2)-mannosyltransferase, gene not recorded
5. GDP-α-D-mannose + alpha-D-Man-(1->2)-alpha-D-Man-(1->2)-beta-D-Man-(1->3)-GlcNAc-PP-undecaprenol => GDP + beta-D-Man-(1->2)-alpha-D-Man-(1->2)-alpha-D-Man-(1->2)-beta-D-Man-(1->3)-GlcNAc-PP-undecaprenol + H+ (EC 2.4.1.-; RXN-21865)
   enzyme: GDP-mannose:alpha-D-Man-(1,2)-alpha-D-Man-(1,2)-beta-D-Man-(1,3)-GlcNAc-PP-undecaprenol beta-(1,2)-mannosyltransferase, gene not recorded
6. beta-D-Man-(1->2)-alpha-D-Man-(1->2)-alpha-D-Man-(1->2)-beta-D-Man-(1->3)-GlcNAc-PP-undecaprenol + H+ [out] => beta-D-Man-(1->2)-alpha-D-Man-(1->2)-alpha-D-Man-(1->2)-beta-D-Man-(1->3)-GlcNAc-PP-undecaprenol [out] + H+ (TRANS-RXN-441)
   enzyme: Salmonella enterica O:6,7 antigen repeat unit flippase, gene not recorded
7. 2 beta-D-Man-(1->2)-alpha-D-Man-(1->2)-alpha-D-Man-(1->2)-beta-D-Man-(1->3)-GlcNAc-PP-undecaprenol => Salmonella enterica serotype O:6,7 O antigen + di-trans,octa-cis-undecaprenyl diphosphate + H+ (EC 2.4.99.-; RXN-22069)
   enzyme: Salmonella O:6,7 antigen polymerase, gene not recorded
   follows step 5

Genes (4): tagO, rfe, tarO, wecA
